MNXR151644: R group coenzyme a ligase

Reaction: Rtotalcoa c (MNXM4801) + H2O (WATER) = CoA (MNXM727276) + R total 3 position (MNXM739623)
Not balanced or not checked.
Compounds:
- Rtotalcoa c (MNXM4801; biggM:Rtotalcoa), C22H31N7O17P3S*, charge -4, SMILES [*]C(=O)SCCNC(=O)CCNC(=O)[C@H](O)C(C)(C)COP(=O)([O-])OP(=O)([O-])OC[C@H]1O[C@@H](N2C=NC3=C2N=CN=C3N)[C@H](O)[C@@H]1OP(=O)([O-])[O-]
- H2O (WATER; mnx:WATER), H2O, charge 0, SMILES [H]O[H]
- CoA (MNXM727276; chebi:57287), C21H32N7O16P3S, charge -4, SMILES CC(C)(COP(=O)([O-])OP(=O)([O-])OC[C@H]1O[C@@H](N2C=NC3=C2N=CN=C3N)[C@H](O)[C@@H]1OP(=O)([O-])[O-])[C@@H](O)C(=O)NCCC(=O)NCCS
- R total 3 position (MNXM739623; biggM:Rtotal3)

The same reaction in each source database:
- BiGG ARTCOAL3_cho (R group coenzyme a ligase): Coenzyme A + H+ + R total 3 position = H2O H2O + Rtotal3coa c
